EC 1.1.1.17: mannitol-1-phosphate 5-dehydrogenase (BRENDA) (part 1 of 2)
Reaction: D-mannitol 1-phosphate + NAD+ = D-fructose 6-phosphate + NADH + H+
Class: Oxidoreductases > Acting on the CH-OH group of donors > With NAD+ or NADP+ as acceptor
Synonyms: AbMtlD, BbMPD, bifunctional mannitol-1-phosphate dehydrogenase/phosphatase, BMMGA3_01075, BMMGA3_RS01080, D-mannitol-1-phosphate dehydrogenase, dehydrogenase, mannitol 1-phosphate, EsM1PDH1, EsM1PDH2, EsM1PDH3, fructose 6-phosphate reductase, HAD hydrolase, family IA, variant 3, hexose reductase, HMPREF0010_00722, long-chain mannitol-1-phosphate 5-dehydrogenase, long-chain mannitol-1-phosphate dehydrogenase, M1PDH, M1PDH1, M1PDH2, M1PDH3, mannitol 1-phosphate 5-dehydrogenase, mannitol 1-phosphate dehydrogenase, mannitol-1-phosphate dehydrogenase, More, MPD, MpdA, MPDH, MPDH1, MPDH2, MPDH3, Mtl-1-P dehydrogenase, MtlD, NAD+-dependent mannitol-1-phosphate dehydrogenase, NADH-dependent mannitol-1-phosphate 5-dehydrogenase
BRENDA pathways: degradation of sugar alcohols; ethanol fermentation
KEGG pathways: Biosynthesis of secondary metabolites; Fatty acid degradation; Fructose and mannose metabolism; Glycolysis / Gluconeogenesis; Microbial metabolism in diverse environments; Pyruvate metabolism
MetaCyc pathways: D-arabinitol degradation II; acetaldehyde biosynthesis I; acetylene degradation (anaerobic); ethanol degradation I; ethanol degradation II; ethanolamine utilization; heterolactic fermentation; mannitol cycle; mannitol degradation I; mixed acid fermentation; pyruvate fermentation to ethanol I; pyruvate fermentation to ethanol II; pyruvate fermentation to ethanol III; superpathway of fermentation (Chlamydomonas reinhardtii)

Schmatz D.M.; Baginsky W.F.; Turner, M.J. Evidence for and characterization of a mannitol cycle in Eimeria tenella (1989), Mol. Biochem. Parasitol., 32, 263-270.
Organisms: Eimeria tenella
Protein: M1PDH (O96437)
Substrates and products: D-fructose 6-phosphate + NADH + H+ <=> D-mannitol 1-phosphate + NAD+; D-fructose 6-phosphate + NADPH + H+ <=> D-mannitol 1-phosphate + NADP+; D-mannitol 1-phosphate + NAD+ <=> D-fructose 6-phosphate + NADH + H+; no activity with D-glucose 6-phosphate, sorbitol 6-phosphate, D-fructose 1-phosphate
Cofactors: NAD+; NADH (NADH and NADPH are equally effective); NADP+; NADPH (NADH and NADPH are equally effective)
KM: 0.2 mM for D-fructose 6-phosphate (cofactor NADH, 41°C, pH 7.5); 0.3 mM for D-fructose 6-phosphate (cofactor NADPH, 41°C, pH 7.5)
Specific activity: 0.01 µmol/min/mg (41°C, pH 7.5)
Source tissue: oocyst
pH optimum: 7.5
pH range: 3.5-8
Temperature optimum: 50 °C
Temperature range: 25-65 °C
Purification: partially
Names used: M1PDH

Liss, M.; Horwitz, S.B.; Kaplan, N.O. D-Mannitol 1-phosphate dehydrogenase and D-sorbitol 6-phosphate dehydrogenase in Aerobacter aerogenes (1962), J. Biol. Chem., 237, 1342-1350.
Organisms: Klebsiella aerogenes
Natural substrates and products: D-mannitol 1-phosphate + NAD+ <=> D-fructose 6-phosphate + NADH + H+
Substrates and products: D-mannitol 1-phosphate + 3-acetylpyridine-NAD+ -> D-fructose 6-phosphate + ? (7% of the activity compared to NAD+); D-mannitol 1-phosphate + nicotinamide 6-(2-hydoxyethylamino) purine dinucleotide -> D-fructose 6-phosphate + ? (75% of the activity compared to NAD+); D-mannitol 1-phosphate + nicotinamide hypoxanthine dinucleotide -> D-fructose 6-phosphate + ? (84% of the activity compared to NAD+)
Cofactors: NAD+ (strictly specific); NADH (strictly specific)
KM: 0.14 mM for NADH (cosubstrate: D-fructose 6-phosphate); 0.38 mM for NAD+ (cosubstrate: D-mannitol 1-phosphate); 2 mM for D-mannitol 1-phosphate (cosubstrate: NAD+); 2.1 mM for D-fructose 6-phosphate (cosubstrate: NADH)
Specific activity: 1 unit defined as change of 0.01 in optical density at 340 nm during 30-90 second interval; 240 U/mg protein
Localisation: intracellular
Source tissue: cell culture (inducible by D-mannitol)
Molecular weight: 40000 Da (sedimentation equilibrium analysis)
pH optimum: 9.5 (mannitol 1-phosphate oxidation, pH depends on buffer system used)
Stability: loss of activity partially protected by addition of substrates
Storage: 4°C, 0.05 M Tris-HCl, pH 7.6, 0.05 M NaCl, 5 mM 2-mercaptoethanol, stable for weeks
Purification: to homogeneity, chromatography techniques

Novotny, M.J.; Reizer, J.; Esch, F.; Saier, M.H. Purification and properties of D-mannitol-1-phosphate dehydrogenase and D-glucitol-6-phosphate dehydrogenase from Escherichia coli (1984), J. Bacteriol., 159, 986-990.
Organisms: Escherichia coli, Escherichia coli LJ378
Natural substrates and products: D-mannitol 1-phosphate + NAD+ -> D-fructose 6-phosphate + NADH + H+ (highly specific for both substrates) [Escherichia coli, Escherichia coli LJ378]; hexitol phosphate + NAD+ -> ? + NADH [Escherichia coli, Escherichia coli LJ378]
Cofactors: NAD+ (strictly specific) [Escherichia coli]
Inhibitors (-): diethyldicarbonate (60% inhibition at 1 mM) [Escherichia coli]
KM: 0.2 mM for NAD+ (cosubstrate: hexitol phosphate) [Escherichia coli]; 0.8 mM for hexitol phosphate (cosubstrate: NAD+) [Escherichia coli]
Specific activity: 715 µmol/min/mg [Escherichia coli]
Localisation: intracellular [Escherichia coli]
Source tissue: cell culture [Escherichia coli]
Subunits: monomer (1 * 40000, SDS-PAGE) [Escherichia coli]
Molecular weight: 40000 Da (gel filtration) [Escherichia coli]
pH optimum: 9 (D-mannitol 1-phosphate oxidation) [Escherichia coli]
Thermal stability: 40 °C (stable during 20 min) [Escherichia coli]; 60 °C (90% loss of activity after 20 min) [Escherichia coli]
Cloning: overexpression in Escherichia coli [Escherichia coli]
Purification: recombinant enzyme [Escherichia coli]

Mehta, R.J.; Fare, L.R.; Shearer, M.E.; Nash, C.H. Mannitol oxidation in two Micromonospora isolates and in representative species of other actinomycetes (1977), Appl. Environ. Microbiol., 33, 1013-1015.
Organisms: Amycolatopsis lactamdurans, no activity in Actinoplanes missouriensis, no activity in Mycobacterium smegmatis, no activity in Nocardia erythropolis, Micromonospora sp.
Protein: strains BC-1751, BC-2079 [Micromonospora sp.]
Natural substrates and products: D-mannitol 1-phosphate + NAD+ -> D-fructose 6-phosphate + NADH + H+ [Amycolatopsis lactamdurans, Micromonospora sp.]
Substrates and products: D-mannitol 1-phosphate + dichlorophenolindophenol -> D-fructose 6-phosphate + reduced dichlorophenolindophenol (higher activity than for NAD+) [Micromonospora sp.]
Cofactors: NAD+ [Amycolatopsis lactamdurans, Micromonospora sp.]
Specific activity: 0.03 µmol/min/mg (crude extract, D-mannitol 1-phosphate oxidation) [Amycolatopsis lactamdurans]; 0.03-0.05 µmol/min/mg (crude extract, D-mannitol 1-phosphate oxidation) [Micromonospora sp.]
Source tissue: cell culture [Amycolatopsis lactamdurans, Micromonospora sp.]
pH optimum: 9 [Micromonospora sp.]; 9.5 (dichlorophenolindophenol-linked assay) [Micromonospora sp.]

Otte, S.; Lengeler, J.W. The mtl genes and the mannitol-1-phosphate dehydrogenase from Klebsiella pneumoniae KAY2026 (2001), FEMS Microbiol. Lett., 194, 221-227.
Organisms: Klebsiella pneumoniae
Natural substrates and products: D-mannitol 1-phosphate + NAD+ -> D-fructose 6-phosphate + NADH + H+
Cofactors: NAD+
Localisation: intracellular
Source tissue: cell culture
Variants: C-terminal truncation, lacking 162 amino acids of the C-terminus, 10% in vivo activity compared to the wild-type form
Subunits: x * 42000, SDS-PAGE
Molecular weight: 42000 Da (x * 42000, SDS-PAGE)
Cloning: expression in Escherichia coli

Survarna, K.; Bartiss, A.; Wong, B. Mannitol-1-phosphate dehydrogenase from Cryptococcus neoformans is a zinc-containing long-chain alcohol/polyol dehydrogenase (2000), Microbiology, 146, 2705-2713.
Organisms: Cryptococcus neoformans
Natural substrates and products: D-mannitol 1-phosphate + NAD+ <=> D-fructose 6-phosphate + NADH + H+; D-sorbitol 6-phosphate + NAD+ <=> D-glucose 6-phosphate + NADH + H+ (38.8% of the activity compared to D-mannitol 1-phosphate); ethanol + NAD+ <=> acetaldehyde + NADH (56% of the activity compared to D-mannitol 1-phosphate)
Cofactors: NAD+ (strictly specific); NADH
Metals and ions: Mn2+ (2fold activation at 5 mM, no activation of ethanol oxidation)
KM: 0.055 mM for D-mannitol 1-phosphate (cosubstrate: NAD+); 0.099 mM for NADH (cosubstrate: D-fructose 6-phosphate); 0.11 mM for NAD+ (cosubstrate: D-mannitol 1-phosphate); 0.3 mM for D-fructose 6-phosphate (cosubstrate: NADH); 0.94 mM for ethanol (cosubstrate: NAD+)
Specific activity: 0.1 µmol/min/mg (crude extract, D-mannitol 1-phosphate oxidation); 116 µmol/min/mg (purified enzyme D-mannitol 1-phosphate oxidation)
Localisation: intracellular
Source tissue: cell culture
Subunits: x * 36000, SDS-PAGE
Molecular weight: 36000 Da (x * 36000, SDS-PAGE); 148000 Da (gel filtration)
pH optimum: 7-7.5 (NADH-dependent reduction of D-fructose 6-phosphate); 9-9.5 (NAD+-dependent oxidation of D-mannitol 1-phosphate)
Thermal stability: 4 °C (stable for one week)
Purification: to homogeneity, chromatography techniques

Henstra, S.A.; Tolner, B.; Ten Hoeve Duurkens, R.H.; Konings, W.N.; Robillard, G.T. Cloning, expression, and isolation of the mannitol transport protein from the thermophilic bacterium Bacillus stearothermophilus (1996), J. Bacteriol., 178, 5586-5591.
Organisms: Geobacillus stearothermophilus
Natural substrates and products: D-mannitol 1-phosphate + NAD+ -> D-fructose 6-phosphate + NADH + H+
Cofactors: NAD+; NADH
Source tissue: cell culture

Singh, S.P.; Rogers, P.J. Isolation and characterization of mannitol-1-phosphate dehydrogenase from Brochothrix thermosphacta (1993), J. Gen. Appl. Microbiol., 39, 327-337.
Organisms: Brochothrix thermosphacta
Protein: formerly Microbacterium thermosphactum
Natural substrates and products: D-mannitol 1-phosphate + NAD+ <=> D-fructose 6-phosphate + NADH + H+
Cofactors: NAD+ (higher affinity for NADH); NADH (higher affinity than for NAD+)
Inhibitors (-): ADP (competitive inhibition); ATP (competitive inhibition)
Ki: 0.7 mM for ADP (more potent inhibitor than ATP); 1.6 mM for ATP
KM: 0.03 mM for NADH (higher affinity for NADH); 0.05 mM for NAD+; 0.05 mM for D-mannitol 1-phosphate (cosubstrate: NAD+); 0.25 mM for D-fructose 6-phosphate (cosubstrate: NADH)
Specific activity: 0.09 µmol/min/mg (crude extract, D-mannitol 1-phosphate oxidation); 18 µmol/min/mg (purified enzyme, D-fructose 6-phosphate reduction)
Localisation: intracellular
Source tissue: cell culture (inducible by D-mannitol)
Subunits: monomer (1 * 50000, SDS-PAGE)
Molecular weight: 50000 Da (gel filtration)
pH optimum: 6-7 (oxidation of D-mannitol 1-phosphate); 9.5-10 (reduction of D-fructose 6-phosphate)
Purification: to homogeneity, chromatography techniques

Honeyman, A.L.; Curtiss III, R. Isolation, characterization, and nucleotide sequence of the Streptococcus mutans mannitol-phosphate dehydrogenase gene and the mannitol-specific factor III gene of the phosphoenolpyruvate phosphotransferase system (1992), Infect. Immun., 60, 3369-3375.
Organisms: Streptococcus mutans
Natural substrates and products: D-mannitol 1-phosphate + NAD+ -> D-fructose 6-phosphate + NADH + H+ (part of the phosphoenolpyruvate phosphotransferase system)
Cofactors: NAD+
Source tissue: cell culture

Fischer, R.; von Strandmann, R.P.; Hengstenberg, W. Mannitol-specific phosphoenolpyruvate-dependent phosphotransferase system of Enterococcus faecalis: Molecular cloning and nucleotide sequences of the enzyme III Mtl gene and the mannitol-1-phosphate dehydrogenase gene, expression in Escherichia coli, and comparison of the gene products with similar enzymes (1991), J. Bacteriol., 173, 3709-3715.
Organisms: Enterococcus faecalis, Staphylococcus carnosus
Natural substrates and products: D-mannitol 1-phosphate + NAD+ -> D-fructose 6-phosphate + NADH + H+ [Staphylococcus carnosus]; D-mannitol 1-phosphate + NAD+ -> D-fructose 6-phosphate + NADH + H+ (part of the phosphoenolpyruvate phosphotransferase system) [Enterococcus faecalis]
Cofactors: NAD+ [Enterococcus faecalis, Staphylococcus carnosus]
Source tissue: cell culture [Enterococcus faecalis, Staphylococcus carnosus]
Subunits: x * 40000, SDS-PAGE [Enterococcus faecalis]
Molecular weight: 40000 Da (x * 40000, SDS-PAGE) [Enterococcus faecalis]
Cloning: expression in Escherichia coli [Enterococcus faecalis]

Chase, T. Mannitol-1-phosphate dehydrogenase of Escherichia coli (1986), Biochem. J., 239, 435-443.
Organisms: Escherichia coli
Natural substrates and products: D-mannitol 1-phosphate + NAD+ <=> D-fructose 6-phosphate + NADH + H+
Cofactors: NAD+; NADH
Metals and ions: Zn2+ (1.14 Zn atoms/monomer)
Inhibitors (-): 1,10-phenanthroline (weak inhibition); 2,2'-bipyridyl (weak inhibition); 4,7-phenanthroline (weak inhibition); 5,5'-dithiobis-(2-nitrobenzoate) (complete inactivation at 0.24 mM); diethyldithiocarbamate (95% inactivation, prevented by presence of 2-mercaptoethanol)
Ki: 8 mM for 1,10-phenanthroline; 11 mM for 2,2'-bipyridyl; 12 mM for 4,7-phenanthroline
Specific activity: 502 µmol/min/mg
Localisation: intracellular
Source tissue: cell culture
Subunits: dimer (2 * 22500, SDS-PAGE)
Molecular weight: 22500 Da (2 * 22500, SDS-PAGE); 45500 Da (gel filtration)
Storage: 4°C, 0.03 M imidazole-HCl, pH 7.3, several months
Purification: to homogeneity, chromatography techniques

Foreman, J.E.; Niehaus, W.G. Zn2+-induced cooperativity of mannitol-1-phosphate dehydrogenase from Aspergillus parasiticus (1985), J. Biol. Chem., 260, 10019-10022.
Organisms: Aspergillus niger, Aspergillus parasiticus
Natural substrates and products: D-mannitol 1-phosphate + NAD+ <=> D-fructose 6-phosphate + NADH + H+ [Aspergillus niger, Aspergillus parasiticus]
Cofactors: NAD+ [Aspergillus niger, Aspergillus parasiticus]; NADH [Aspergillus niger, Aspergillus parasiticus]
Inhibitors (-): Cd2+ (competitive inhibition) [Aspergillus niger]; Cd2+ (cooperative binding) [Aspergillus parasiticus]; Co2+ (competitive inhibition) [Aspergillus niger]; Co2+ (cooperative binding) [Aspergillus parasiticus]; Cu2+ (irreversible inactivation) [Aspergillus niger, Aspergillus parasiticus]; Hg2+ (irreversible inactivation) [Aspergillus niger, Aspergillus parasiticus]; Ni2+ (competitive inhibition) [Aspergillus niger]; Ni2+ (cooperative binding) [Aspergillus parasiticus]; Zn2+ (competitive with respect to D-fructose 6-phosphate, noncompetitive inhibition with respect to NADH) [Aspergillus niger]; Zn2+ (cooperative binding of Zn2+, competitive type if KCl concentration is greater 100 mM, sigmoidal type at lower salt concentrations) [Aspergillus parasiticus]
Specific activity: 150 µmol/min/mg [Aspergillus niger]; 190 µmol/min/mg [Aspergillus parasiticus]
Localisation: intracellular [Aspergillus niger, Aspergillus parasiticus]
Source tissue: cell culture [Aspergillus niger, Aspergillus parasiticus]
Molecular weight: 40000 Da (gel filtration) [Aspergillus niger, Aspergillus parasiticus]
Thermal stability: 30 °C (half-life: 2 h, decreasing stability in the presence of zinc ions) [Aspergillus parasiticus]; 30 °C (half-life: above 280 min) [Aspergillus niger]
Purification: to homogeneity, chromatography techniques [Aspergillus niger, Aspergillus parasiticus]

Kiser, R.C.; Niehaus, W.G. Purification and kinetic characterization of mannitol-1-phosphate dehydrogenase from Aspergillus niger (1981), Arch. Biochem. Biophys., 211, 613-621.
Organisms: Aspergillus niger
Natural substrates and products: D-mannitol 1-phosphate + NAD+ <=> D-fructose 6-phosphate + NADH + H+ (highly specific for both substrates); D-mannitol 1-phosphate + NAD+ <=> D-fructose 6-phosphate + NADH + H+ (random bi-bi kinetic with two dead-end complexes)
Substrates and products: D-mannitol 1-phosphate + acetylpyridine adenine dinucleotide -> D-fructose 6-phosphate + ? (50% of the activity compared to NAD+)
Cofactors: NAD+ (strictly specific); NADH
Inhibitors (-): adenosine diphosphoribose (competitive inhibition with respect to NADH, noncompetitive inhibition with respect to D-fructose 6-phosphate); D-fructose 6-phosphate (competitive inhibition with respect to D-mannitol 1-phosphate); D-glucose 6-phosphate (competitive inhibition with respect to D-fructose 6-phosphate, noncompetitive inhibition with respect to NADH); D-mannitol 1-phosphate (competitive inhibition with respect to D-fructose 6-phosphate, noncompetitive inhibition with respect to NADH); NAD+ (competitive inhibition with respect to NADH, noncompetitive inhibition with respect to D-fructose 6-phosphate); NADH (competitive inhibition with respect to NAD+)
KM: 0.005 mM for NADH (cosubstrate: D-fructose 6-phosphate); 0.038 mM for D-mannitol 1-phosphate (cosubstrate: NAD+); 0.083 mM for NAD+ (cosubstrate: D-mannnitol 1-phosphate); 0.54 mM for D-fructose 6-phosphate (cosubstrate: NADH)
Specific activity: 150 µmol/min/mg
Localisation: intracellular
Source tissue: cell culture
Subunits: dimer (2 * 22000, SDS-PAGE)
Molecular weight: 22000 Da (2 * 22000, SDS-PAGE); 40000 Da (gel filtration)
pH range: 5.5-10 (more than 95% of its original activity)
Purification: to homogeneity, chromatography techniques

Brown, A.T.; Bowles, R.D. Polyol metabolism by a caries-conductive Streptococcus: Purification and properties of a nicotinamide adenine dinucleotide-dependent mannitol-1-phosphate dehydrogenase (1977), Infect. Immun., 16, 163-173.
Organisms: Streptococcus mutans
Natural substrates and products: D-mannitol 1-phosphate + NAD+ -> D-fructose 6-phosphate + NADH + H+ (highly specific for both substrates)
Cofactors: NAD+ (strictly specific); NADH
Inhibitors (-): adenosine (48% inhibition of fructose 6-phosphate reduction); ADP (20% inhibition of mannitol 1-phosphate oxidation); ATP (53% inhibition of mannitol 1-phosphate oxidation); cytidine (17% inhibition of fructose 6-phosphate reduction); D-fructose 1,6-diphosphate (12% inhibition of mannitol 1-phosphate oxidation); D-fructose 6-phosphate (56% inhibition of mannitol 1-phosphate oxidation); GTP (11% inhibition of mannitol 1-phosphate oxidation); guanosine (10% inhibition of fructose 6-phosphate reduction); phosphoenolpyruvate (14% inhibition of mannitol 1-phosphate oxidation); thymidine (8% inhibition of fructose 6-phosphate reduction); uridine (16% inhibition of fructose 6-phosphate reduction)
Ki: 2 mM for ADP (competitive inhibition with respect to NADH, noncompetitive inhibition with respect to fructose 6-phosphate); 2.2 mM for ATP (strong inhibition of mannitol 1-phosphate oxidation); 3.33 mM for D-fructose 6-phosphate (able to inhibit the forward reaction to 100%, competitive inhibition with respect to mannitol 1-phosphate, noncompetitive inhibition with respect to NAD+)
KM: 0.016 mM for NADH (cosubstrate: D-fructose 6-phosphate); 0.06 mM for NAD+ (cosubstrate: D-mannitol 1-phosphate); 0.15 mM for D-mannitol 1-phosphate (cosubstrate: NAD+); 1.66 mM for D-fructose 6-phosphate (cosubstrate: NADH)
Specific activity: 0.43 µmol/min/mg
Localisation: intracellular
Source tissue: cell culture
Molecular weight: 45000 Da (gel filtration)
pH optimum: 6.5 (reduction of D-fructose 6-phosphate); 8.5-9 (oxidation of D-mannitol 1-phosphate)
Storage: -80°C, 0.05 M Tris-HCl, pH 7.5, presence of 2-mercaptoethanol, long term storage without loss of activity
Purification: to homogeneity, chromatography steps, affinity chromatography

Hankinson, O.; Cove, D.J. Regulation of mannitol-1-phosphate dehydrogenase in Aspergillus nidulans (1975), Can. J. Microbiol., 21, 99-101.
Organisms: Aspergillus nidulans
Natural substrates and products: D-mannitol 1-phosphate + NAD+ <=> D-fructose 6-phosphate + NADH + H+
Cofactors: NAD+ (strictly specific); NADH (strictly specific)
Specific activity: 0.13 µmol/min/mg (crude extract, dehydrogenase activity); 0.28 µmol/min/mg (crude extract, reductase activity)
Localisation: intracellular
Source tissue: cell culture (reductase activity affected by the presence of nitrate during growth)

Wolff, J.B.; Kaplan, N.O. D-Mannitol-1-phosphate dehydrogenase from E. coli (1955), Methods Enzymol., 1, 346-348.
Organisms: Escherichia coli
Natural substrates and products: D-mannitol 1-phosphate + NAD+ <=> D-fructose 6-phosphate + NADH + H+ (highly specific for both substrates); D-mannitol 1-phosphate + NAD+ <=> D-fructose 6-phosphate + NADH + H+ (favours reverse reaction)
Cofactors: NAD+ (strictly specific); NADH (strictly specific)
Specific activity: 1 unit defined as change of 0.01 in optical density at 340 nm during 30-90 second interval; 860 U/mg protein
Localisation: intracellular
Source tissue: cell culture
pH range: 6-9 (no sharp optimum)
Thermal stability: 55 °C (45% loss of activity in 10 min); 60 °C (complete inactivation in 10 min)
Purification: precipitation techniques

Wisselink, H.W.; Mars, A.E.; van der Meer, P.; Eggink, G.; Hugenholtz, J. Metabolic engineering of mannitol production in Lactococcus lactis: influence of overexpression of mannitol 1-phosphate dehydrogenase in different genetic backgrounds (2004), Appl. Environ. Microbiol., 70, 4286-4292.
Organisms: Lactococcus plantarum
Cloning: overexpression of enzyme in Lactococcus lactis, small amounts of mannitol are formed in growing cells of lactate dehydrogenase deficient or phosphofructokinase-reduced strains, while resting cells of lactate-dehydrogenase deficient strain convert 25% of glucose into mannitol
Application: synthesis (strategy for mannitol production in Lactococcus, most promising is overexpression of enzyme in a lactate-dehydrogenase deficient strain)

Watanabe, S.; Hamano, M.; Kakeshita, H.; Bunai, K.; Tojo, S.; Yamaguchi, H.; Fujita, Y.; Wong, S.L.; Yamane, K. Mannitol-1-phosphate dehydrogenase (MtlD) is required for mannitol and glucitol assimilation in Bacillus subtilis: possible cooperation of mtl and gut operons (2003), J. Bacteriol., 185, 4816-4824.
Organisms: Bacillus subtilis
Protein: hyperexpression of enzyme upon growth on mannitol as sole carbon source
Natural substrates and products: required for assimilation of mannitol and glucitol
Variants: gene disruption mutant, reduced growth on glucitol, no growth on mannitol as sole carbon source

Iwamoto, K.; Kawanobe, H.; Ikawa, T.; Shiraiwa, Y. Characterization of salt-regulated mannitol-1-phosphate dehydrogenase in the red alga Caloglossa continua (2003), Plant Physiol., 133, 893-900.
Organisms: Caloglossa continua
Substrates and products: D-fructose-6-phosphate + NADH <=> D-mannitol-1-phosphate + NAD+; D-mannitol-1-phosphate + NAD+ <=> D-fructose-6-phosphate + NADH; high specificity for substrates fructose-6-phosphate/NADH and mannitol-1-phosphate/NAD+, no substrate: fructose-1-phosphate, fructose-1,6-bisphosphate, glucose-1-phosphate, NADPH, NADP+
Inhibitors (-): fructose-6-phosphate (substrate inhibition above 0.5 mM); N-ethylmaleimide (1 mM, 80% inhibition of reduction and oxidation reaction); p-hydroxymercuribenzoate (0.5 mM, complete inhibition of reduction and oxidation reaction, 2-mercaptoethanol protects)
KM: 3.5 mM for NADH (pH 7.0, 25°C); 5.4 mM for NADH (pH 7.0, 25°C, presence of 200 mM NaCl); 32 mM for NAD+ (pH 7.0, 25°C); 48.9 mM for D-mannitol-1-phosphate (pH 7.0, 25°C); 56.9 mM for NADH (pH 7.0, 25°C, presence of 200 mM NaCl); 138 mM for D-mannitol-1-phosphate (pH 7.0, 25°C, presence of 200 mM NaCl); 188.8 mM for D-fructose-6-phosphate (pH 7.0, 25°C); 1458 mM for D-fructose-6-phosphate (pH 7.0, 25°C, presence of 200 mM NaCl)
Specific activity: 228.6 µmol/min/mg (reduction, pH 7.0, 25°C, presence of 100 mM NaCl)
Subunits: monomer (1 * 53000, SDS-PAGE)
Molecular weight: 53000 Da (gel filtration)
pH optimum: 6 (reduction, optimum may be below pH 6.0); 7.2 (reduction, in presence of 200 mM NaCl); 9 (oxidation, assay at)
pI: 5.5 (isoelectric focusing)

Chiang, Y.; Stushnoff, C.; McSay, A.E.; Jones, M.L.; Bohnert, H.J. Overexpression of mannitol-1-phosphate dehydrogenase increases mannitol accumulation and adds protection against chilling injury in Petunia (2005), J. Am. Soc. Hort. Sci., 130, 605-610.
Organisms: Escherichia coli
Natural substrates and products: Petunia hybrida (Hook) Vilm. cv. Mitchell is transformed with an Escherichia coli gene encoding mannitol 1-phosphate dehydrogenase. The high-mannitol containing lines are more tolerant of chilling stress than the low mannitol containing transgenic lines and wild-type. In the higher mannitol lines only 0.04% to 0.06% of the total osmotic potential generated from all solutes can be attributed to mannitol, thus its action is more like that of an osmoprotectant rather than an osmoregulator
Cloning: Petunia hybrida (Hook) Vilm. cv. Mitchell is transformed with an Escherichia coli gene encoding mannitol 1-phosphate dehydrogenase. The high-mannitol containing lines are more tolerant of chilling stress than the low mannitol containing transgenic lines and wild-type. In the higher mannitol lines only 0.04% to 0.06% of the total osmotic potential generated from all solutes can be attributed to mannitol, thus its action is more like that of an osmoprotectant rather than an osmoregulator
Application: agriculture (Petunia hybrida (Hook) Vilm. cv. Mitchell is transformed with an Escherichia coli gene encoding mannitol 1-phosphate dehydrogenase. The high-mannitol containing lines are more tolerant of chilling stress than the low mannitol containing transgenic lines and wild-type. In the higher mannitol lines only 0.04% to 0.06% of the total osmotic potential generated from all solutes can be attributed to mannitol, thus its action is more like that of an osmoprotectant rather than an osmoregulator. Metabolic engineering of osmoprotectant synthesis pathways can be used to improve stress tolerance in horticultural crops)
Names used: mannitol-1-phosphate dehydrogenase

Solomon, P.S.; Tan, K.C.; Oliver, R.P. Mannitol 1-phosphate metabolism is required for sporulation in planta of the wheat pathogen Stagonospora nodorum (2005), Mol. Plant Microbe Interact., 18, 110-115.
Organisms: Parastagonospora nodorum
Protein: mpd1 (Q0U6E8) (Mdp1 is disrupted by insertion mutagenesis, and the resulting mpd1 strain lacks all detectable NAD+-linked mannitol 1-phosphate dehydrogenase activity)
Natural substrates and products: mannitol 1-phosphate metabolism is required for sporulation in planta of the wheat pathogen Stagonospora nodorum

Tang, W.; Peng, X.; Newton, R.J. Enhanced tolerance to salt stress in transgenic loblolly pine simultaneously expressing two genes encoding mannitol-1-phosphate dehydrogenase and glucitol-6-phosphate dehydrogenase (2005), Plant Physiol. Biochem., 43, 139-146.
Organisms: Agrobacterium tumefaciens
Cloning: enhanced tolerance to salt stress in transgenic loblolly pine simultaneously expressing two genes encoding mannitol-1-phosphate dehydrogenase and glucitol-6-phosphate dehydrogenase

Ladero, V.; Ramos, A.; Wiersma, A.; Goffin, P.; Schanck, A.; Kleerebezem, M.; Hugenholtz, J.; Smid, E.J.; Hols, P. High-level production of the low-calorie sugar sorbitol by Lactobacillus plantarum through metabolic engineering (2007), Appl. Environ. Microbiol., 73, 1864-1872.
Organisms: Lactiplantibacillus plantarum
Natural substrates and products: D-mannitol 1-phosphate + NAD+ <=> D-fructose 6-phosphate + NADH + H+ (the enzyme competes with two sorbitol-6-phosphate dehydrogenase for D-fructose 6-phosphate, metabolic flux in engineered organisms, overview)
Substrates and products: D-mannitol 1-phosphate + NAD+ <=> D-fructose 6-phosphate + NADH + H+
Cofactors: NAD+; NADH
Variants: the enzyme competes with two sorbitol-6-phosphate dehydrogenase for D-fructose 6-phosphate, a mutant strain deficient for both L- and D-lactate dehydrogenase activities shows two highly active sorbitol-6-phosphate dehydrogenase genes srlD1 and srlD2, that are constitutively expressed at a high level in this mutant, the mannitol production of the mutant strain is reduced compared to the wild-type, overview
pH optimum: 7 (in vivo)
Names used: mannitol-1-phosphate dehydrogenase

Krahulec, S.; Armao, G.C.; Weber, H.; Klimacek, M.; Nidetzky, B. Characterization of recombinant Aspergillus fumigatus mannitol-1-phosphate 5-dehydrogenase and its application for the stereoselective synthesis of protio and deuterio forms of D-mannitol 1-phosphate (2008), Carbohydr. Res., 343, 1414-1423.
Organisms: Aspergillus fumigatus
Protein: mpdA (Q4X1A4)
Reaction and mechanism: D-mannitol 1-phosphate + NAD+ = D-fructose 6-phosphate + NADH + H+ (the hydride transfer is strongly rate-determining for the overall enzymatic reaction)
Natural substrates and products: D-mannitol 1-phosphate + NAD+ <=> D-fructose 6-phosphate + NADH + H+
Substrates and products: D-mannitol 1-phosphate + NAD+ <=> D-fructose 6-phosphate + NADH + H+ (M1PDH is stereospecific for transferring the hydrogen to NAD+, in situ proton NMR studies of enzymatic oxidation of D-5-[2H]-mannitol 1-phosphate, overview)
Cofactors: poor activity with NADP(H); NAD+ (dependent on); NADH (dependent on)
KM: kinetic isotope effects, overview; 0.016 mM for NADH (pH 7.1, 25°C, recombinant enzyme); 0.23 mM for D-mannitol 1-phosphate (pH 7.1, 25°C, recombinant enzyme); 0.75 mM for NAD+ (pH 7.1, 25°C, recombinant enzyme); 2.1 mM for D-fructose 6-phosphate (pH 7.1, 25°C, recombinant enzyme)
kcat: 8.5 s-1 for D-mannitol 1-phosphate (pH 7.1, 25°C, recombinant enzyme); 125 s-1 for D-fructose 6-phosphate (pH 7.1, 25°C, recombinant enzyme)
Specific activity: 17.6 µmol/min/mg (oxidation reaction, purified recombinant enzyme); 169 µmol/min/mg (reduction reaction, purified recombinant enzyme)
Subunits: x * 40000, recombinant enzyme, SDS-PAGE
Molecular weight: 40000 Da (x * 40000, recombinant enzyme, SDS-PAGE)
pH optimum: 7.1
Temperature optimum: 25 °C
Cloning: high level overexpression in Escherichia coli strain JM109
Purification: recombinant enzyme 2.1fold from Escherichia coli by affinity chromatography
Application: synthesis (hydrogen transfer from formate to D-fructose 6-phosphate, mediated by NAD(H) and catalyzed by a coupled enzyme system of purified Candida boidinii formate dehydrogenase and AfM1PDH, is used for the preparative synthesis of D-mannitol 1-phosphate or, by applying an analogous procedure using deuterio formate, the 5-[2H] derivative thereof, overview)
Names used: long-chain mannitol-1-phosphate 5-dehydrogenase; M1PDH

Velez, H.; Glassbrook, N.J.; Daub, M.E. Mannitol biosynthesis is required for plant pathogenicity by Alternaria alternata (2008), FEMS Microbiol. Lett., 285, 122-129.
Organisms: Alternaria alternata, Alternaria alternata A5
Natural substrates and products: D-mannitol 1-phosphate + NAD+; comment, then products: the enzyme is involved in mannitol biosynthesis, which is required for plant pathogenicity by , overview D-fructose 6-phosphate + NADH + H+ [Alternaria alternata]; D-mannitol 1-phosphate + NAD+; comment, then products: the enzyme is involved in mannitol biosynthesis, which is required for plant pathogenicity by Alternaria alternata, overview D-fructose 6-phosphate + NADH + H+ [Alternaria alternata A5]
Substrates and products: D-mannitol 1-phosphate + NAD+ <=> D-fructose 6-phosphate + NADH + H+ [Alternaria alternata, Alternaria alternata A5]; D-mannitol 1-phosphate + NAD+ the enzyme is involved in mannitol biosynthesis, which is required for plant pathogenicity by , overview; products: D-fructose 6-phosphate + NADH + H+ [Alternaria alternata]; D-mannitol 1-phosphate + NAD+ the enzyme is involved in mannitol biosynthesis, which is required for plant pathogenicity by Alternaria alternata, overview; products: D-fructose 6-phosphate + NADH + H+ [Alternaria alternata A5]
Cofactors: NAD+ [Alternaria alternata]; NADH [Alternaria alternata]
Variants: construction of a disruption mutant, that shows elevated levels of trehalose, but is viable, and the conidia germinate normally, the mutant is less pathogenic in infected tobacco plants compared to the wild-type fungus, overview [Alternaria alternata]
Names used: mannitol 1-phosphate 5-dehydrogenase [Alternaria alternata]; MPDH [Alternaria alternata]

Pujni, D.; Chaudhary, A.; Rajam, M.V. Increased tolerance to salinity and drought in transgenic indica rice by mannitol accumulation (2007), J. Plant Biochem. Biotechnol., 16, 1-7.
Organisms: Escherichia coli
Protein: gene mtlD
Cloning: expression in transgenic Oryza sativa plants, basmati indica rice, using the Agrobacterium tumefaciens transfection and DNA integration method, leading to increased tolerance to salinity and drought in the transgenic plants compared to wild-type plants by accumulation of mannitol, overview
Names used: mannitol-1-phosphate dehydrogenase